phospholipases

Organism: Arabidopsis thaliana
Source: AraCyc 15.0

Identifier: LIPASYN-PWY
Synonyms: phospholipase pathway
Pathway class: Fatty Acid and Lipid Degradation; Metabolic Clusters
Linked pathways: D-myo-inositol (1,4,5)-trisphosphate -> lipid-dependent phytate biosynthesis I (via Ins(1,4,5)P3)
Evidence: experimental
References: PMID 15355352, 12226489, 11595796, 11377433, 11706190, 15130548, 16140037

Summary:
Phospholipases hydrolyze phospholipids, and are ubiquitous in all organisms. In plants, at least four types of phospholipases have been reported including phospholipase A1 (PLA1), phospholipase A2 (PLA2), phospholipase C (PLC), and phospholipase D (PLD). PLAs are directly implicated in the removal of unusual fatty acids from phospholipids for their integration into triacylglycerol. PLAs are also involved in plant signal transduction, such as responding to auxin stimulation of growth, pathogen and elicitor (reviewed in[PMID 15130548]). PLCs hydrolyze phosphotidylinositol 4,5-bisphosphate (PIP2) to inositol 1,4,5-triphosphate and diacylglycerol, and are thus important in secondary messenger pathways[PMID 11377433]. Broad physiological activities have been postulated for PLDs, including plant responses to abscisic acid, ethylene, wounding, pathogen elicitation, seed germination, water loss, and nodulation[PMID 11706190].

PLA1 and PLA2 specifically hydrolyze the sn-1 and sn-2 acyl ester bond of phospholipids, respectively. In addition to PLA, phospholipase B (PLB) sequentially removes both sn-1 and sn-2 acyl groups of phospholipids.

Reaction steps:
1. a phosphatidylcholine + H2O => phosphocholine + a 1,2-diacyl-sn-glycerol + H+ (EC 3.1.4.3; PHOSPHOLIPASE-C-RXN)
   enzyme: non-specific phospholipase C4, encoded by AT3G03530.1; evidence: experimental, PMID 18564386
   enzyme: non-specific phospholipase C5, encoded by AT3G03540.1; evidence: experimental, PMID 18564386
   enzyme: phospholipase C, encoded by AT1G07230.1; evidence: computational
2. a phosphatidylcholine + H2O => a 2-acyl-sn-glycero-3-phosphocholine + a long-chain fatty acid + H+ (EC 3.1.1.32; PHOSPHOLIPASE-A1-RXN)
   enzyme: phospholipase A1, encoded by AT1G06800.1, AT2G31690.1, AT2G30550.2, AT4G16820.1; located in chloroplast; evidence: experimental, PMID 19682287
   enzyme: phospholipase A1</small, encoded by AT1G10740.1, AT4G19860.1, AT1G30370.1, AT2G42690.1, AT1G23330.1; evidence: computational
   enzyme: 1-lysophosphatidylcholine acylhydrolase, encoded by AT3G03370.1, AT2G44810.2, AT2G31100.1, AT1G61850.2, AT1G06250.1, AT4G18550.2; evidence: computational
   enzyme: phospholipase A1, encoded by dad1 (AT2G44810.1); located in chloroplast; evidence: experimental, PMID 11595796. Note: DAD1 has a sn-1 specific hydrolytic activity with phosphotidylcholine.
   enzyme: phospholipase A1, encoded by AT1G61850.1; evidence: experimental, PMID 17475618
   enzyme: phospholipase A1, encoded by AT1G05800.1; located in chloroplast; evidence: experimental, PMID 18267087
   enzyme: phospholipase A1, encoded by AT3G03310.1; evidence: experimental, PMID 15355352. Note: The sequence of the Arabidopsis PLA1, AtLCAT3, is highly homologous to animal lecithin:cholesterol acyltransferase. However it does not show any acyltransferase activity when assayed in a yeast transformation system. It has no activity towards triacylglycerol or cholesterol ester. The enzyme specifically hydrolyzes phospholipids at the sn-1 position. Among phospholipids, the highest activity is with phosphatidylcholine (PC). Phosphatidylethanolamine, phosphatidate, and lysophosphatidylcholine are hydrolyzed at 50%, 40% and 8% the rate of PC. The enzyme activity is not affected by Ca2+. Yeast transformed with AtLCAT3 had a strong reduction of its phospholipid content, yet an increased level of lysophospholipid and free fatty acid.
   enzyme: phospholipase A1, encoded by AT1G51440.1; evidence: experimental, PMID 19682287
3. a phosphatidylcholine + H2O => a 1-acyl-sn-glycero-3-phosphocholine + a long-chain fatty acid + H+ (EC 3.1.1.4; PHOSPHOLIPASE-A2-RXN)
   enzyme: phospholipase A2</small, encoded by AT3G63200.1, AT4G37050.1, AT3G54950.1, AT2G26560.1, AT2G19690.2, AT4G29070.1, AT2G39220.1, AT4G29470.1, AT4G37060.2, AT4G29800.2; evidence: computational
   enzyme: phospholipase A, encoded by AtPLA IVA (AT4G37070.2); inhibited by 5,8,11,14-icosatetraynoate; evidence: experimental, PMID 12226489, 0012226489. Note: AtPLA IVA has both sn-1 and sn-2 hydrolytic activity. It requires Ca2+, and the optimum concentration of Ca2+ is 0.5 mM. The optimum pH for AtPLA IVA activity is 7.0.
   enzyme: phospholipase A2, encoded by AT4G29460.1; cofactors: Ca2+; evidence: experimental, PMID 14550557. Note: The Arabidopsis secretory PLA2-gamma has a strong headgroup preference for phosphatidylethanolamine over phosphatidylcholine.
   enzyme: phospholipase A2, encoded by AT2G06925.1; cofactors: Ca2+; evidence: experimental, PMID 16140037. Note: The Arabidopsis secretory PLA2-alpha exhibits an acyl preference for linoleoyl over palmitoyl. It also displayed a slight headgroup preference for phosphatidylethanolamine (PE) over phosphatidylcholine (PC). PLA2-alpha requires millimolar levels of Ca2+ for optimal activity.
   enzyme: phosphatidylcholine 2-acylhydrolase, encoded by AT5G43590.2; evidence: computational
4. a phosphatidylcholine + H2O => a 1,2-diacyl-sn-glycerol 3-phosphate + choline + H+ (EC 3.1.4.4; PHOSCHOL-RXN)
   enzyme: phospholipase D, encoded by PLD beta (AT2G42010.1); activated by a 1-phosphatidyl-1D-myo-inositol 4,5-bisphosphate, Ca2+, an L-1-phosphatidylethanolamine; inhibited by a neomycin; evidence: experimental, PMID 11891260. Note: The optimum pH for PLD beta activity is 7.0. PLD beta also hydrolyzes phosphatidylethanoamine, phosphatidylglycerol, phosphatidylserine, and N-acylphosphatidylethanoamine. PLD beta activity requires the binding of PIP2 and phosphatidylethanoamine, and requires micromolar Ca2+.
   enzyme: phospholipase D, encoded by PLD delta (AT4G35790.1); activated by a 1-phosphatidyl-1D-myo-inositol 4,5-bisphosphate, Ca2+, oleate; located in membrane; evidence: experimental, PMID 11706190. Note: The optimum pH is 6.0 -7.0. The optimum Ca2+ concentration is 100 micromolar. The optimum oleate concentration is 0.5 mM. PIP2 (phosphatidylinositol 4,5-bisphosphate) stimulates PLDδ at 30 micromolar.
   enzyme: phosphatidylcholine cholineesterase, encoded by AT3G16785.4, AT2G42010.2; evidence: computational
   enzyme: phospholipase D, encoded by PLD alpha (AT3G15730.1); located in membrane; evidence: experimental, PMID 10198096, 11891260. Note: The optimum Ca2+ concentration for PLDα is 20-100 mM. The optimum pH is 5.5 -6.5. PLDα also hydrolyzes phosphotidylethanoamine (PE) and phosphotidylglycerol (PG). But its highest activity is on the substrate phosphotidylcholine (PC).
   enzyme: phospholipase D, encoded by AT3G05630.1, AT5G25370.1, AT4G00240.1, AT4G11830.2, AT1G52570.1, AT4G11840.1; evidence: computational
   enzyme: phospholipase D, encoded by PLD zeta (AT3G16785.1); activated by a 1-phosphatidyl-1D-myo-inositol 4,5-bisphosphate; evidence: experimental, PMID 11891260. Note: The optimum pH is 7.0. Among phospholipids, PLDζ only hydrolyzes phosphatidylcholine.
   enzyme: phospholipase D, encoded by PLD epsilon (AT1G55180.1); located in plasma membrane (sensu Viridiplantae); evidence: computational, experimental, PMID 19143999. Note: Similar to PLD alpha, PLD epsilon was active under a reaction condition with 50 mM Ca2+. At micromolar concentrations of Ca2+, PLD epsilon required oleic acid for activity. The highest activity of PLD epsilon was towards phosphatidylcholine, followed by phosphatidylethanolamine, and phosphatidylglycerol. The activity with phosphatidylserine was low.
   enzyme: phospholipase D, encoded by PLD gamma (AT4G11850.1); activated by a 1-phosphatidyl-1D-myo-inositol 4,5-bisphosphate, Ca2+, an L-1-phosphatidylethanolamine; inhibited by a neomycin; evidence: experimental, PMID 11891260. Note: The optimum pH for PLD gamma enzyme activity is 6.5 -7.5. The optimum Ca2+ concentration is 50 -100 micromolar. Like PLD beta, PLD gamma requires the binding of PIP2 (phosphatidylinositol 4,5-bisphosphate) and phosphatidylethanoamine for activity. Besides phosphatidylcholine, PLD gamma also hydrolyzes phosphatidylethanoamine, phosphatidylglycerol, phosphatidylserine, N-acylphosphatidylethanoamine.
5. a 1-phosphatidyl-1D-myo-inositol 4,5-bisphosphate + H2O => a 1,2-diacyl-sn-glycerol + D-myo-inositol (1,4,5)-trisphosphate + H+ (EC 3.1.4.11; 3.1.4.11-RXN)
   enzyme: phosphoinositide phospholipase C, encoded by AT3G55940.1, AT2G40116.1, AT5G58690.1, AT4G34920.1, AT5G58700.1, AT4G34930.1, AT4G38530.1, AT4G38690.1, AT3G47220.1, AT1G13680.1; evidence: computational
   enzyme: phosphatidylinositol 4,5-bisphosphate lipase C, gene not recorded; activated by Ca2+, Mg2+; inhibited by Mn2+; Km a 1-phosphatidyl-1D-myo-inositol 4,5-bisphosphate 200 µM; evidence: experimental, PMID 1310875
   enzyme: phosphatidylinositol 4,5-bisphosphate lipase C, encoded by AT3G47290.2; evidence: computational
   enzyme: phospholipase C, encoded by AtPLC2 + AtPLC2 (AT3G08510.1); located in membrane; evidence: experimental, PMID 11377433. Note: The enzyme activity of AtPLC2 requires micromolar Ca2+. Its maximum hydrolytical activity was reached with 1 micromolar Ca2+.
   enzyme: phospholipase C, encoded by AtPLC1 + AtPLC1 (AT5G58670.1); evidence: experimental, PMID 7732004. Note: AtPLC1 hydrolyzes PIP2 in a Ca2+ dependent manner. The optimum Ca2+ concentration is 1 micromolar. AtPLC1 also hydrolyzes PI (phosphotidylinositol) but at a lower activity compared to PIP2. Its catalytic activity with PI requires higher concentration of Ca2+.

Genes (60): NPC4, NPC5, NPC1, PLA-I{gamma}1, AT1G10740, AT3G03370, AT4G19860, AT2G31690, AT2G30550, DAD1, AT2G31100, AT1G61850, DGL, LCAT3, DLAH, PLA-I{beta]2, AT1G06250, DSEL, AT2G42690, AT1G23330, AT1G51440, PLP9, PLP1, PLP4, pPLAIIIbeta, PLA2A, PLA2-BETA, PLA2-GAMMA, AT4G29070, PLP6, PLA2-ALPHA, PLA2-DELTA, PLP5, PLP8, AT5G43590, PLDBETA1, PLDDELTA, PLDP1, PLDALPHA1, PLDP2, PLDEPSILON, PLDALPHA3, PLDGAMMA1, PLDBETA2, PLDGAMMA2, PLDALPHA2, PLDGAMMA3, AT3G55940, AT2G40116, PLC5, AT4G34920, PLC4, PLC8, AT4G34930, PLC1, AT4G38690, PLC9, AT1G13680, PLC2, AtPLC1
